MNXR147581: (R)-mevalonate:NAD+ oxidoreductase

Reaction: NADH + Mevaldate = (R)-mevalonate + NAD(+)
Mass and charge balanced.
EC numbers: 1.1.1.1 (alcohol dehydrogenase)

The same reaction in each source database:
- KEGG R02246 ((R)-mevalonate:NAD+ oxidoreductase): (R)-Mevalonate + NAD+ <=> Mevaldate + NADH + H+
